MNXR174965: oligopeptide-transporting ATPase

Reaction: H(+) (MNXM1) [side 1] + ADP (MNXM40333) [side 1] + glycyl-L-glutamate (MNXM55454) [side 1] + phosphate (MNXM9) [side 1] = ATP (MNXM3) [side 1] + glycyl-L-glutamate (MNXM55454) [side 2] + H2O (WATER) [side 1]
Mass and charge balanced. Transport between compartments.
EC numbers: 3.6.3.23 (Transferred entry: 7.4.2.6)

The same reaction in each source database:
- ModelSEED rxn18653 (oligopeptide-transporting ATPase; 3.6.3.23-RXN.ce.metaexp.CPD-3569_CPD-3569; ATP phosphohydrolase (oligopeptide-importing); oligopeptide permease): H2O [inside] + ATP [inside] + gly-glu [outside] = ADP [inside] + Phosphate [inside] + H+ [inside] + gly-glu [inside]
